LINS1 (Homo sapiens): relations recorded in Comparative Toxicogenomics Database
This database curates links between chemicals and genes. Its gene-to-gene pairs are inferred by rule, often only because both genes are linked to the same chemical, so the cited papers may not show a direct effect.

LINS1 is affected by 2-palmitoylglycerol [PMID 37199045]; CGP 52608 [PMID 28238834]; N(alpha)-methyl-L-tryptophan [PMID 31054353]; Resveratrol [PMID 23557933]; doxorubicin [PMID 29803840]; ethyl methanesulfonate [PMID 23649840]; formaldehyde [PMID 20655997]; leflunomide [PMID 28988120]; methyl methanesulfonate [PMID 23649840]; nickel atom [PMID 24768652, 25583101]; nickel sulfate [PMID 16780908]; torcetrapib [PMID 23228038]; valproic acid [PMID 23179753]; vanadyl sulfate [PMID 16330358]; zoledronic acid [PMID 20977926].
LINS1 is in a complex with RORA.